Operon: mcbR
Organism: Escherichia coli K-12 MG1655
Source: RegulonDB 14.5
Location: 1520262-1520927, forward strand
Promoter sequences: the transcription start is the capital letter

Genes in order:
1. mcbR (b1450): DNA-binding transcriptional dual regulator McbR

Transcription units:
- mcbR; repressed by YgiV. Weak evidence, PMID 11004173, 18309357.
